GALR2: pathway-derived functional interactions
Reactome functional interaction network. Organism: Homo sapiens.

GALR2 is functionally linked, without direction, to [same complex, shared input] GAL, GNAI1, GNAI2, GNAI3, GNAT3, GNB1, GNG2.
GALR2 is inhibited by (-) [inhibition] GPSM1, GPSM3.